Organism: Homo sapiens

Regulation collected from pathway and interaction resources:
CDK1 (Cyclin-dependent kinase 1) acts on [this gene product] [HINT, HPRD, NetPath, PhosphoPoint, SPIKE, Wang; PMID 25852190, 26496610, 32707033, 33961781, 7737117, 8070405, 9926943, 17145710]
PKMYT1 (Membrane-associated tyrosine- and threonine-specific cdc2-inhibitory kinase) acts on [this gene product] [ACSN, HINT; PMID 10373560, 12814430, 9001210, 26496610, 32707033, 33961781, 35271311]
CDK2 (Cyclin-dependent kinase 2) acts on [this gene product] [HINT, HPRD, IntAct, Lit-BM-17, PhosphoPoint, SPIKE, Wang; PMID 24358021, 33961781, 15232106, 23455922, 26186194, 17145710]
CDK7 (Cyclin-dependent kinase 7) acts on [this gene product] [ACSN, Wang; PMID 12459251, 12814430, 7799941]
E2F3 (Transcription factor E2F3) activates [this gene product] [ACSN, SPIKE; PMID 15574595, 18319725]
E2F4 (Transcription factor E2F4) activates [this gene product] [ACSN, SPIKE; PMID 15574595, 18319725]
E2F6 (Transcription factor E2F6) activates [this gene product] [ACSN, SPIKE; PMID 12771133, 18319725]
ANAPC1 (Anaphase-promoting complex subunit 1) inhibits [this gene product] [ACSN, Wang; PMID 16123593]
ANAPC10 (Anaphase-promoting complex subunit 10) inhibits [this gene product] [ACSN, Wang; PMID 16123593]
ANAPC11 (Anaphase-promoting complex subunit 11) inhibits [this gene product] [ACSN, Wang; PMID 16123593]
ANAPC13 (Anaphase-promoting complex subunit 13) inhibits [this gene product] [ACSN, Wang; PMID 16123593]
ANAPC2 (Anaphase-promoting complex subunit 2) inhibits [this gene product] [ACSN, Wang; PMID 16123593]
ANAPC4 (Anaphase-promoting complex subunit 4) inhibits [this gene product] [ACSN, Wang; PMID 16123593]
ANAPC5 (Anaphase-promoting complex subunit 5) inhibits [this gene product] [ACSN, Wang; PMID 16123593]
ANAPC7 (Anaphase-promoting complex subunit 7) inhibits [this gene product] [ACSN, Wang; PMID 16123593]
CDC16 (Cell division cycle protein 16 homolog) inhibits [this gene product] [ACSN, Wang; PMID 16123593]
CDC23 (Cell division cycle protein 23 homolog) inhibits [this gene product] [ACSN, Wang; PMID 16123593]
CDC26 (Anaphase-promoting complex subunit CDC26) inhibits [this gene product] [ACSN, Wang; PMID 16123593]
CDC27 (Cell division cycle protein 27 homolog) inhibits [this gene product] [ACSN, Wang; PMID 16123593]
NFYA+NFYB+NFYC complex activates (majority of sources) or inhibits [this gene product] [SPIKE; PMID 15831478]
TGFBR2 (TGF-beta receptor type-2) acts on [this gene product] [CancerCellMap, Cui2007, HPRD, NetPath, PhosphoPoint, SPIKE, Wang; PMID 9926943]
Signalling regulators without a cited paper, each inhibits [this gene product]: CDC20, FZR1, GADD45A, GADD45B, GADD45G [Wang]
Signalling regulators without a cited paper, each activates [this gene product]: FOXM1, HMGA1, SMURF1, TP63, TRIM25 [Wang]
TP53 (Cellular tumor antigen p53) represses transcription of [this gene product] [ExTRI, NTNU.Curated, TRRUST, DoRothEA confidence D; PMID 11071927, 12889596, 20501806, 23187802]
E2F4 (Transcription factor E2F4) represses transcription of [this gene product] [ExTRI, HTRIdb, NTNU.Curated, PAZAR, DoRothEA confidence D; PMID 12771133, 17531812]
CEBPB (CCAAT/enhancer-binding protein beta) induces transcription of [this gene product] [ExTRI, NTNU.Curated; PMID 20501671]
E2F6 (Transcription factor E2F6) represses transcription of [this gene product] [ExTRI, NTNU.Curated; PMID 12771133]
EP300 (Histone acetyltransferase p300) induces transcription of [this gene product] [TRRUST; PMID 12482752]
FOXO1 (Forkhead box protein O1) represses transcription of [this gene product] [KEGG, TFactS, DoRothEA confidence A; PMID 17609436]
HMGA1 (High mobility group protein HMG-I/HMG-Y) induces transcription of [this gene product] [TFactS; PMID 19223528]
HMGA2 (High mobility group protein HMGI-C) induces transcription of [this gene product] [TFactS; PMID 19223528]
MYBL2 (Myb-related protein B) represses transcription of [this gene product] [ExTRI, NTNU.Curated; PMID 20857481]
MYC (Myc proto-oncogene protein) induces transcription of [this gene product] [ExTRI, NTNU.Curated; PMID 20857481]
NFYA (Nuclear transcription factor Y subunit alpha) induces transcription of [this gene product] [ExTRI, GEREDB, NTNU.Curated; PMID 17289878]
NKX2-1 (Homeobox protein Nkx-2.1) induces transcription of [this gene product] [Pavlidis2021; PMID 22242187]
ZFP42 (Zinc finger protein 42 homolog) induces transcription of [this gene product] [NTNU.Curated; PMID 23939908]
Transcription factors without a cited paper, each regulates transcription of [this gene product]: NFYB [HOCOMOCO, IntAct, DoRothEA confidence C]
hsa-miR-335 targets the mRNA of [this gene product] [miRTarBase; PMID 32636645]
Binding partners, no direction known: CDKN1A [HINT, HPRD, Lit-BM-17, SPIKE; PMID 33961781, 15232106, 17145710]; FLNA [IntAct, Lit-BM-17, SPIKE; PMID 17408621]; MCM2 [HPRD, Lit-BM-17, SPIKE; PMID 15232106, 17145710]

Intercellular roles and location: extracellular, intracellular
NetPath pathways: Transforming growth factor beta (TGF-beta) receptor

Target: CCNB2
Identifier: O95067
Protein name: G2/mitotic-specific cyclin-B2